# Collagen type V trimer variant 3
Organism: Homo sapiens
Complex Portal accession: CPX-1729
Also called: Type V collagen variant 3
Assembly: Homotrimer

Form the fibrils of tendon, ligaments and bones, also present in skin. In bones the fibrils are mineralized with calcium hydroxyapatite.

Properties: Triple-helices consisting of about 1000 amino acids per chain forming a coiled coil structure. Each polypeptide forms a left-handed helix in which every third residue, glycine, comes into the centre of the superhelix. Propeptides (telopeptides) at both ends of the molecular precursor undergo highly complex fibrillogenesis but a significant globular region remains uncleaved. Type V collagens are located within heterotypic fibrils and might actually constitute the core of fibrils.

Gene Ontology: collagen type V trimer (GO:0005588); collagen fibril organization (GO:0030199); extracellular matrix structural constituent (GO:0005201)

Components:
1. COL5A1 (Collagen alpha-1(V) chain, UniProt P20908), 3 copies

Evidence: physical interaction evidence used in manual assertion (ECO:0000353); wwpdb:7y37
References: PMID 1916105, PMID 17876790, PMID 29853175